One subsystem of OptFlux repository model iOD907, a genome-scale metabolic model of Kluyveromyces lactis NRRL Y-1140: 1 reaction.

1. R01514 C3 (ATP+D-Glycerate=>ADP+3-Phospho-D-glycerate), EC 2.7.1.31
   C00258 D-Glycerate + C00002 ATP -> C00008 ADP + C00197 3-Phospho-D-glycerate  (cytoplasmic)

Subsystem: Glycerolipid metabolism and Glycine, serine and threonine metabolism and Glyoxylate and dicarboxylate metabolism